EC 3.1.1.43: alpha-amino-acid esterase (BRENDA) (part 3 of 3)
Reaction: an alpha-amino acid ester + H2O = an alpha-amino acid + an alcohol

Protein in Stenotrophomonas maltophilia: studied in [Kato 1980a]; A0A2Z6IAJ2 [Hossain 2018]
Substrates and products in Stenotrophomonas maltophilia: beta-alanyl methyl ester + L-tryptophan -> beta-alanyl-L-tryptophan + methanol (about 100% of the activity with L-isoleucyl methyl ester) [Hossain 2018]; glycyl methyl ester + L-tryptophan -> glycyl-L-tryptophan + methanol (about 230% of the activity with L-isoleucyl methyl ester) [Hossain 2018]; L-alanyl methyl ester + L-tryptophan -> L-alanyl-L-tryptophan + methanol (about 240% of the activity with L-isoleucyl methyl ester) [Hossain 2018]; L-arginyl methyl ester + L-tryptophan -> L-arginyl-L-tryptophan + methanol (about 220% of the activity with L-isoleucyl methyl ester) [Hossain 2018]; L-aspartyl methyl ester + L-tryptophan -> L-aspartyl-L-tryptophan + methanol (about 200% of the activity with L-isoleucyl methyl ester) [Hossain 2018]; L-isoleucyl methyl ester + L-tryptophan -> L-isoleucyl-L-tryptophan + methanol [Hossain 2018]; L-proyl methyl ester + L-tryptophan -> L-prolyl-L-tryptophan + methanol (about 240% of the activity with L-isoleucyl methyl ester) [Hossain 2018]; L-tryptophanyl methyl ester + L-tryptophan -> L-tryptophanyl-L-tryptophan + methanol [Hossain 2018]
Metals and ions in Stenotrophomonas maltophilia: Na+ (1 mM, 130% of initial activity) [Hossain 2018]
Inhibitors (-) in Stenotrophomonas maltophilia: Ag+ (1 mM, complete inhibition) [Hossain 2018]; Ca2+ (1 mM, 25% inhibition) [Hossain 2018]; Cu2+ (1 mM, 25% inhibition) [Hossain 2018]; Fe2+ (1 mM, 30% inhibition) [Hossain 2018]; Li+ (1 mM, 30% inhibition) [Hossain 2018]; phenylmethanesulfonyl fluoride (1 mM, complete inhibition) [Hossain 2018]
Specific activity in Stenotrophomonas maltophilia: 5.34 µmol/min/mg (substrate L-isoleucyl methyl ester, pH 7.0, 30°C) [Hossain 2018]
Subunits in Stenotrophomonas maltophilia: homotetramer (4 * 70000, SDS-PAGE) [Hossain 2018]
Molecular weight in Stenotrophomonas maltophilia: 300000 Da (gel filtration) [Hossain 2018]
pH optimum in Stenotrophomonas maltophilia: 9 [Hossain 2018]
Temperature optimum in Stenotrophomonas maltophilia: 30 °C [Hossain 2018]
Thermal stability in Stenotrophomonas maltophilia: 50 °C (10 min, 40% loss of activity) [Hossain 2018]
Names used in Stenotrophomonas maltophilia: AEH [Hossain 2018]

Protein in Xanthomonas sp.: studied in [Kurochkina 2013]
Substrates and products in Xanthomonas sp.: ampicillin + H2O -> (R)-2-phenylglycine + 6-aminopenicillanic acid [Kurochkina 2013]; cephalexin + H2O -> D-phenylglycine + 7-aminodesacetoxycephalosporanic acid [Kurochkina 2013]; D-phenylglycine methyl ester + H2O -> D-phenylglycine + methanol [Kurochkina 2013]
KM in Xanthomonas sp.: 0.00035 mM for cephalexin (pH 6.1, 25°C) [Kurochkina 2013]; 0.0006 mM for ampicillin (pH 6.1, 25°C) [Kurochkina 2013]; 0.0036 mM for D-phenylglycine methyl ester (pH 6.1, 25°C) [Kurochkina 2013]
kcat in Xanthomonas sp.: 17.5 s-1 for ampicillin (pH 6.1, 25°C) [Kurochkina 2013]; 71 s-1 for cephalexin (pH 6.1, 25°C) [Kurochkina 2013]; 1000 s-1 for D-phenylglycine methyl ester (pH 6.1, 25°C) [Kurochkina 2013]
kcat/KM in Xanthomonas sp.: 30 mM-1 s-1 for ampicillin (pH 6.1, 25°C) [Kurochkina 2013]; 200 mM-1 s-1 for cephalexin (pH 6.1, 25°C) [Kurochkina 2013]; 280 mM-1 s-1 for D-phenylglycine methyl ester (pH 6.1, 25°C) [Kurochkina 2013]
Function in Xanthomonas sp.: evolution (two major groups of alpha-amino acid ester hydrolases contain enzymes with a similar active center structure, which determines their unique specificity to esters containing an amino group in the alpha position to the carbonyl. The first group comprises microbial alpha-amino acid ester hydrolases of the beta-lactam acylase type. Technical biocatalysts based on this group of enzymes are used for the production of semisynthetic amino-beta-lactam antibiotics. The second alpha-amino acid ester hydrolases group includes eukaryotic valacyclovirases, which activate in vivo a number of antiviral and anticancer prodrugs. The enzyme from Xanthomonas sp. belongs to the first group) [Kurochkina 2013]
Subunits in Xanthomonas sp.: homotetramer (4 * 70000) [Kurochkina 2013]
Molecular weight in Xanthomonas sp.: 70000 Da (4 * 70000) [Kurochkina 2013]
pH optimum in Xanthomonas sp.: 6.1-6.2 (synthesis and hydrolysis of cephalexin and D-phenylglycine methyl ester) [Kurochkina 2013]
Temperature optimum in Xanthomonas sp.: 35-45 °C [Kurochkina 2013]
pI in Xanthomonas sp.: 7.6 [Kurochkina 2013]
Application in Xanthomonas sp.: synthesis (the enzyme catalyzes amino-beta-lactam synthesis, conditions and substrates, overview) [Kurochkina 2013]
Names used in Xanthomonas sp.: AEH [Kurochkina 2013]; alpha-amino acid ester hydrolase [Kurochkina 2013]

Protein in Xanthomonas oryzae: studied in [Kato 1980a, Kurochkina 2013]
Substrates and products in Xanthomonas oryzae: the enzyme synthesizes artificial cephalosporins cephalexin and cefadroxil by acylating the 7-amino group of cephalosporin nuclei with different alpha-amino acid esters [Kurochkina 2013]
Function in Xanthomonas oryzae: evolution (two major groups of alpha-amino acid ester hydrolases contain enzymes with a similar active center structure, which determines their unique specificity to esters containing an amino group in the alpha position to the carbonyl. The first group comprises microbial alpha-amino acid ester hydrolases of the beta-lactam acylase type. Technical biocatalysts based on this group of enzymes are used for the production of semisynthetic amino-beta-lactam antibiotics. The second alpha-amino acid ester hydrolases group includes eukaryotic valacyclovirases, which activate in vivo a number of antiviral and anticancer prodrugs. The enzyme from Xanthomonas oryzae belongs to the first group) [Kurochkina 2013]
pH optimum in Xanthomonas oryzae: 6-6.5 [Kurochkina 2013]
Temperature optimum in Xanthomonas oryzae: 35-45 °C [Kurochkina 2013]
Application in Xanthomonas oryzae: synthesis (the enzyme catalyzes amino-beta-lactam synthesis, conditions and substrates, overview) [Kurochkina 2013]
Names used in Xanthomonas oryzae: AEH [Kurochkina 2013]; alpha-amino acid ester hydrolase [Kurochkina 2013]

Protein in Flavobacterium sp.: studied in [Kurochkina 2013]
Substrates and products in Flavobacterium sp.: ampicillin + H2O -> (R)-2-phenylglycine + 6-aminopenicillanic acid (the enzyme catalyzes ampicillin synthesis and hydrolysis) [Kurochkina 2013]
Function in Flavobacterium sp.: evolution (two major groups of alpha-amino acid ester hydrolases contain enzymes with a similar active center structure, which determines their unique specificity to esters containing an amino group in the alpha position to the carbonyl. The first group comprises microbial alpha-amino acid ester hydrolases of the beta-lactam acylase type. Technical biocatalysts based on this group of enzymes are used for the production of semisynthetic amino-beta-lactam antibiotics. The second alpha-amino acid ester hydrolases group includes eukaryotic valacyclovirases, which activate in vivo a number of antiviral and anticancer prodrugs. The enzyme from Flavobacterium sp. belongs to the first group) [Kurochkina 2013]
pH optimum in Flavobacterium sp.: 7.5 (ampicillin synthesis and hydrolysis, no hydrolysis of penicillin G) [Kurochkina 2013]
Temperature optimum in Flavobacterium sp.: 35-45 °C [Kurochkina 2013]
Application in Flavobacterium sp.: synthesis (the enzyme catalyzes amino-beta-lactam synthesis, conditions and substrates, overview) [Kurochkina 2013]
Names used in Flavobacterium sp.: AEH [Kurochkina 2013]; alpha-amino acid ester hydrolase [Kurochkina 2013]

Protein in Gluconobacter oxydans: studied in [Kato 1980a, Kurochkina 2013]
Substrates and products in Gluconobacter oxydans: the enzyme synthesizes artificial cephalosporins cephalexin and cefadroxil by acylating the 7-amino group of cephalosporin nuclei with different alpha-amino acid esters [Kurochkina 2013]
Function in Gluconobacter oxydans: evolution (two major groups of alpha-amino acid ester hydrolases contain enzymes with a similar active center structure, which determines their unique specificity to esters containing an amino group in the alpha position to the carbonyl. The first group comprises microbial alpha-amino acid ester hydrolases of the beta-lactam acylase type. Technical biocatalysts based on this group of enzymes are used for the production of semisynthetic amino-beta-lactam antibiotics. The second alpha-amino acid ester hydrolases group includes eukaryotic valacyclovirases, which activate in vivo a number of antiviral and anticancer prodrugs. The enzyme from Gluconobacter suboxydans belongs to the first group) [Kurochkina 2013]
pH optimum in Gluconobacter oxydans: 6-6.5 [Kurochkina 2013]
Temperature optimum in Gluconobacter oxydans: 35-45 °C [Kurochkina 2013]
Names used in Gluconobacter oxydans: AEH [Kurochkina 2013]; alpha-amino acid ester hydrolase [Kurochkina 2013]

Protein in Mycoplana dimorpha: studied in [Kato 1980a, Kurochkina 2013]
Substrates and products in Mycoplana dimorpha: the enzyme synthesizes artificial cephalosporins cephalexin and cefadroxil by acylating the 7-amino group of cephalosporin nuclei with different alpha-amino acid esters [Kurochkina 2013]
Function in Mycoplana dimorpha: evolution (two major groups of alpha-amino acid ester hydrolases contain enzymes with a similar active center structure, which determines their unique specificity to esters containing an amino group in the alpha position to the carbonyl. The first group comprises microbial alpha-amino acid ester hydrolases of the beta-lactam acylase type. Technical biocatalysts based on this group of enzymes are used for the production of semisynthetic amino-beta-lactam antibiotics. The second alpha-amino acid ester hydrolases group includes eukaryotic valacyclovirases, which activate in vivo a number of antiviral and anticancer prodrugs. The enzyme from Mycoplana dimorpha belongs to the first group) [Kurochkina 2013]
pH optimum in Mycoplana dimorpha: 6-6.5 [Kurochkina 2013]
Temperature optimum in Mycoplana dimorpha: 35-45 °C [Kurochkina 2013]
Names used in Mycoplana dimorpha: AEH [Kurochkina 2013]; alpha-amino acid ester hydrolase [Kurochkina 2013]

Protein in Protaminobacter alboflavus: studied in [Kato 1980a, Kurochkina 2013]
Substrates and products in Protaminobacter alboflavus: the enzyme synthesizes artificial cephalosporins cephalexin and cefadroxil by acylating the 7-amino group of cephalosporin nuclei with different alpha-amino acid esters [Kurochkina 2013]
Function in Protaminobacter alboflavus: evolution (two major groups of alpha-amino acid ester hydrolases contain enzymes with a similar active center structure, which determines their unique specificity to esters containing an amino group in the alpha position to the carbonyl. The first group comprises microbial alpha-amino acid ester hydrolases of the beta-lactam acylase type. Technical biocatalysts based on this group of enzymes are used for the production of semisynthetic amino-beta-lactam antibiotics. The second alpha-amino acid ester hydrolases group includes eukaryotic valacyclovirases, which activate in vivo a number of antiviral and anticancer prodrugs. The enzyme from Protaminobacter alboflavus belongs to the first group) [Kurochkina 2013]
pH optimum in Protaminobacter alboflavus: 6-6.5 [Kurochkina 2013]
Temperature optimum in Protaminobacter alboflavus: 35-45 °C [Kurochkina 2013]
Names used in Protaminobacter alboflavus: AEH [Kurochkina 2013]; alpha-amino acid ester hydrolase [Kurochkina 2013]

Protein in Pseudomonas danceae: studied in [Kurochkina 2013]
Natural substrates and products in Pseudomonas danceae: the enzyme synthesizes artificial cephalosporins by acylating the 7-amino group of cephalosporin nuclei with different alpha-amino acid esters [Kurochkina 2013]
Function in Pseudomonas danceae: evolution (two major groups of alpha-amino acid ester hydrolases contain enzymes with a similar active center structure, which determines their unique specificity to esters containing an amino group in the alpha position to the carbonyl. The first group comprises microbial alpha-amino acid ester hydrolases of the beta-lactam acylase type. Technical biocatalysts based on this group of enzymes are used for the production of semisynthetic amino-beta-lactam antibiotics. The second alpha-amino acid ester hydrolases group includes eukaryotic valacyclovirases, which activate in vivo a number of antiviral and anticancer prodrugs. The enzyme from Pseudomonas danceae belongs to the first group) [Kurochkina 2013]
pH optimum in Pseudomonas danceae: 6-6.5 [Kurochkina 2013]
Temperature optimum in Pseudomonas danceae: 35-45 °C [Kurochkina 2013]
Names used in Pseudomonas danceae: AEH [Kurochkina 2013]; alpha-amino acid ester hydrolase [Kurochkina 2013]

Protein in Acetobacter pasteurianus ATCC 6033: studied in [Kurochkina 2013]
Substrates and products in Acetobacter pasteurianus ATCC 6033: cefadroxil + H2O -> ? [Kurochkina 2013]; D-phenylglycine amide + H2O -> D-phenylglycine + NH3 [Kurochkina 2013]; D-phenylglycine methyl ester + H2O -> D-phenylglycine + methanol [Kurochkina 2013]; the enzyme synthesizes ampicillin and artificial cephalosporins cephalexin and cefadroxil by acylating the 7-amino group of cephalosporin nuclei with different alpha-amino acid esters [Kurochkina 2013]; the enzyme synthesizes artificial cephalosporins cephalexin and cefadroxil by acylating the 7-amino group of cephalosporin nuclei with different alpha-amino acid esters [Kurochkina 2013]

Protein in Acetobacter pasteurianus ATCC 9325: gene aehA [Kurochkina 2013]
Substrates and products in Acetobacter pasteurianus ATCC 9325: cefadroxil + H2O -> ? [Kurochkina 2013]; D-phenylglycine amide + H2O -> D-phenylglycine + NH3 [Kurochkina 2013]; D-phenylglycine methyl ester + H2O -> D-phenylglycine + methanol [Kurochkina 2013]; the enzyme synthesizes ampicillin and artificial cephalosporins cephalexin and cefadroxil by acylating the 7-amino group of cephalosporin nuclei with different alpha-amino acid esters [Kurochkina 2013]; the enzyme synthesizes artificial cephalosporins cephalexin and cefadroxil by acylating the 7-amino group of cephalosporin nuclei with different alpha-amino acid esters [Kurochkina 2013]

Protein in Pseudomonas melanogenum ATCC 17808 / Pseudomonas melanogenum IFO 12020 / Pseudomonas melanogenum KY3987: studied in [Kurochkina 2013]
Substrates and products in Pseudomonas melanogenum ATCC 17808 / Pseudomonas melanogenum IFO 12020 / Pseudomonas melanogenum KY3987: ampicillin + H2O -> (R)-2-phenylglycine + 6-aminopenicillanic acid (the enzyme catalyzes ampicillin synthesis and hydrolysis) [Kurochkina 2013]; cephalexin + H2O -> D-phenylglycine + 7-aminodesacetoxycephalosporanic acid (the enzyme catalyzes cephalexin synthesis and hydrolysis) [Kurochkina 2013]; the enzyme catalyzes the synthesis of amoxicillin, ampicillin, cephalexin, cefaloglycin, and cefadroxil [Kurochkina 2013]; the enzyme catalyzes the synthesis of beta-lactam cephalosporin chimeras (6R,7R)-7-(glycylamino)-3-methyl-8-oxo-5-thia-1-azabicyclo[4.2.0]oct-2-ene-2-carboxylic acid, (6R,7R)-7-(D-alanylamino)-3-methyl-8-oxo-5-thia-1-azabicyclo[4.2.0]oct-2-ene-2-carboxylic acid, (6R,7R)-7-(D-leucylamino)-3-methyl-8-oxo-5-thia-1-azabicyclo[4.2.0]oct-2-ene-2-carboxylic acid, (6R,7S)-7-[[(2R)-2-amino-2-phenylacetyl]amino]-8-oxo-1-azabicyclo[4.2.0]oct-2-ene-2-carboxylic acid, and (6R,7S)-7-[[(2R)-2-amino-2-(4-hydroxyphenyl)acetyl]amino]-8-oxo-1-azabicyclo[4.2.0]oct-2-ene-2-carboxylic acid, and of amicillin, amoxicillin, cephalexin, cefadroxil cefaloglycin, cefaclor, cefatrizine, cefprozil, cefamandole, procefoperazone, overview [Kurochkina 2013]; the enzyme synthesizes artificial cephalosporins cephalexin and cefadroxil by acylating the 7-amino group of cephalosporin nuclei with different alpha-amino acid esters [Kurochkina 2013]

Protein in Pseudomonas melanogenum KY8540: a beta-lactamase deficient mutant strain [Kurochkina 2013]
Substrates and products in Pseudomonas melanogenum KY8540: ampicillin + H2O -> (R)-2-phenylglycine + 6-aminopenicillanic acid (the enzyme catalyzes ampicillin synthesis and hydrolysis) [Kurochkina 2013]; cephalexin + H2O -> D-phenylglycine + 7-aminodesacetoxycephalosporanic acid (the enzyme catalyzes cephalexin synthesis and hydrolysis) [Kurochkina 2013]; the enzyme catalyzes the synthesis of amoxicillin, ampicillin, cephalexin, cefaloglycin, and cefadroxil [Kurochkina 2013]; the enzyme catalyzes the synthesis of beta-lactam cephalosporin chimeras (6R,7R)-7-(glycylamino)-3-methyl-8-oxo-5-thia-1-azabicyclo[4.2.0]oct-2-ene-2-carboxylic acid, (6R,7R)-7-(D-alanylamino)-3-methyl-8-oxo-5-thia-1-azabicyclo[4.2.0]oct-2-ene-2-carboxylic acid, (6R,7R)-7-(D-leucylamino)-3-methyl-8-oxo-5-thia-1-azabicyclo[4.2.0]oct-2-ene-2-carboxylic acid, (6R,7S)-7-[[(2R)-2-amino-2-phenylacetyl]amino]-8-oxo-1-azabicyclo[4.2.0]oct-2-ene-2-carboxylic acid, and (6R,7S)-7-[[(2R)-2-amino-2-(4-hydroxyphenyl)acetyl]amino]-8-oxo-1-azabicyclo[4.2.0]oct-2-ene-2-carboxylic acid, and of amicillin, amoxicillin, cephalexin, cefadroxil cefaloglycin, cefaclor, cefatrizine, cefprozil, cefamandole, procefoperazone, overview [Kurochkina 2013]; the enzyme synthesizes artificial cephalosporins cephalexin and cefadroxil by acylating the 7-amino group of cephalosporin nuclei with different alpha-amino acid esters [Kurochkina 2013]

Protein in Xanthomonas citri IFO 3835: gene aehX [Kurochkina 2013]
Substrates and products in Xanthomonas citri IFO 3835: amoxicillin + H2O -> D-4-hydroxyphenylglycine amide + 6-aminopenicillanic acid [Kurochkina 2013]; ampicillin + H2O -> (R)-2-phenylglycine + 6-aminopenicillanic acid (binding structure, modeling) [Kurochkina 2013]; D-phenylglycine amide + H2O -> D-phenylglycine + NH3 [Kurochkina 2013]; D-phenylglycine methyl ester + H2O -> D-phenylglycine + methanol [Kurochkina 2013]; the enzyme synthesizes artificial cephalosporins cephalexin and cefadroxil by acylating the 7-amino group of cephalosporin nuclei with different alpha-amino acid esters. No activity of the recombinant enzyme with benzylpenicillin and cefradoxil [Kurochkina 2013]

Protein in Xanthomonas campestris IFO 3835: pv. campestris, gene gaa [Kurochkina 2013]
Substrates and products in Xanthomonas campestris IFO 3835: ampicillin + H2O -> (R)-2-phenylglycine + 6-aminopenicillanic acid [Kurochkina 2013]; cephalexin + H2O -> D-phenylglycine + 7-aminodesacetoxycephalosporanic acid [Kurochkina 2013]; D-phenylglycine methyl ester + H2O -> D-phenylglycine + methanol [Kurochkina 2013]; the enzyme synthesizes artificial cephalosporins cephalexin and cefadroxil by acylating the 7-amino group of cephalosporin nuclei with different alpha-amino acid esters. No activity with benzylpenicillin [Kurochkina 2013]

Protein in Acidovorax avenae CGMCC No. 2339 / Acidovorax avenae VKM B-629: studied in [Kurochkina 2013]
Substrates and products in Acidovorax avenae CGMCC No. 2339 / Acidovorax avenae VKM B-629: cephalexin + H2O -> D-phenylglycine + 7-aminodesacetoxycephalosporanic acid [Kurochkina 2013]

Protein in Acidovorax avenae VKPMB-9915: gene aehR [Kurochkina 2013]
Substrates and products in Acidovorax avenae VKPMB-9915: cephalexin + H2O -> D-phenylglycine + 7-aminodesacetoxycephalosporanic acid [Kurochkina 2013]

Protein in Flavobacterium sp. ATCC 9325: studied in [Kurochkina 2013]
Substrates and products in Flavobacterium sp. ATCC 9325: ampicillin + H2O -> (R)-2-phenylglycine + 6-aminopenicillanic acid (the enzyme catalyzes ampicillin synthesis and hydrolysis) [Kurochkina 2013]

Protein in Gluconobacter oxydans ATCC 621 / Mycoplana dimorpha IFO 13213 / Protaminobacter alboflavus IFO 13221 / Xanthomonas oryzae IFO 3995: studied in [Kurochkina 2013]
Substrates and products in Gluconobacter oxydans ATCC 621 / Mycoplana dimorpha IFO 13213 / Protaminobacter alboflavus IFO 13221 / Xanthomonas oryzae IFO 3995: the enzyme synthesizes artificial cephalosporins cephalexin and cefadroxil by acylating the 7-amino group of cephalosporin nuclei with different alpha-amino acid esters [Kurochkina 2013]

Protein in Acidovorax avenae VKPM B-9915: studied in [Sklyarenko 2014]
Substrates and products in Acidovorax avenae VKPM B-9915: the enzyme possesses high specificity to esters containing an amino group as a substituent on the Calpha atom of the acid, and it is capable to catalyze N-acylation of 7-aminocephem and 6-aminopenam by these esters with the formation of an amide bond. Synthesis of amino-beta-lactam antibiotic cephalexin from the key intermediate 7-aminodesacetoxycephalosporanic acid and the acylating agent of D-phenylglycine methyl ester by the recombinant enzyme in cell-free extract produced in Escherichia coli VKPM B-11246 is more efficient in comparison with the wild-type enzyme in cell-free extract prepared from mutant strain Xanthomonas rubrilineans VKPM B-9915 [Sklyarenko 2014]

Protein in Komagataeibacter xylinus: studied in [Kato 1980a]

References:
[Kato 1980a] Kato, K.; Kawahara, K.; Takahashi, T.; Kakinuma, A. Purification of alpha-amino acid ester hydrolase from Xanthomonas citri (1980), Agric. Biol. Chem., 44, 1069-1074.
[Kurochkina 2013] Kurochkina, V.; Sklyarenko, A.; Berezina, O.; Yarotskii, S. alpha-Amino acid ester hydrolases: properties and applications (2013), Appl. Biochem. Microbiol., 49, 672-694.
[Sklyarenko 2014] Sklyarenko, A.; Berezina, O.; Satarova, D.; Fedorchuk, V.; Fedorchuk, E.; Savin, S.; Yarotsky, S.; Tishkov, V. Recombinant alpha-amino ester acid hydrolase from Xanthomonas rubrilineans VKPM B-9915 is a highly efficient biocatalyst of cephalexin synthesis (2014), Moscow Univ. Chem. Bull., 69, 62-67.
[Hossain 2018] Hossain, M.S.; Tanaka, T.; Takagi, K.; Hayashi, J.; Wakayama, M. Purification and characterization of Stenotrophomonas maltophilia-derived l-amino acid ester hydrolase for synthesizing dipeptide, isoleucyl-tryptophan (2018), 3 Biotech, 8, 173 .